SynGO synapse annotation of Prrt2
GO-CAM causal activity model. Organism: Mus musculus.
Rationale: PRRT2 is a transmembrane protein localized to presynaptic terminals in adult mouse forebrain. Biochemical fractionation from adult mouse cortices shows PRRT2 is enriched in a fraction that includes extrinsic and integral membrane proteins associated with the presynaptic area, is less abundant in the presynaptic active zone, and not detected in the postsynaptic density (Figure 1A). Further biochemical fractionation analyses from adult rat forebrain tissue shows PRRT2 associates with synaptic vesicles and and presynaptic membrane fractions, a similar distribution to that of SNAP-25 (Figure 1B). Immunostaining of exogenous PRRT2 (mCherry-PRRT2) in hippocampal neurons confirms synaptic localization of PRRT2 in intact cells (Figure 1C, PRRT2 co-localizes with synaptophysin and SNAP-25). Authors state there are currently no antibodies available that reliably detect endogenous PRRT2 in hippocampal cultures. 5/12/2017 Pim - Based on the known transmembrane topology of the protein, the "integral component of ... membrane" term was chosen.. Experimental description: Subcellular fractionation (Figure 1A): adult mouse cortex (C57BL/6J mice of either sex from Charles River Laboratories) 3-6 months old Subcellular fractionation for SV purification. Subcellular fractions were prepared from rat forebrain (Sprague-Dawley rats either sex from Charles River Laboratories) Immunostaining: DIV 15 hippocampal neurons; Low-density and autaptic hippocampal neurons were prepared from C57BL6/J mice as previously described (Baldelli et al., 2007). 5/12/2017 Pim - The species of the overexpressed/shRNA insensitive is not stated in the paper. Authors contacted for species information ([e-mail address], dd. 5/12/2017). Authors answered: "Mouse. I thought it was specified in the Supplementaries Fabio Benfenati"
Gene products: Prrt2

Annotated activities:
1. activity of Prrt2 [PMID 27052163]
   occurs in: presynaptic membrane (part of hippocampal formation) [PMID 27052163]
2. activity of Prrt2 [PMID 27052163]
   occurs in: presynaptic membrane (part of forebrain) [PMID 27052163]